Pathway figure: Plant Metabolic Gene Clusters: Evolution, Organization, and Their Applications in Synthetic Biology
Paper: Plant Metabolic Gene Clusters: Evolution, Organization, and Their Applications in Synthetic Biology. Revuru Bharadwaj, et al. Front Plant Sci. 2021;12:697318. PMC8418127, F6

Caption: Biosynthetic pathways of 20-hydroxy-betulinic acid in Lotus japoinucs and anti-pathogenic fatty acid falcarindiol in tomato. (A) shows the biosynthesis of 20-hydroxybetulinic acid from 2,3-oxdiosqaulene by the enzymes encoded by a triterpene producing gene cluster in Lotus japonicus. AMY2 (β-amyrin synthase) converts 2,3-oxidosqualene into a unique metabolite dihydro-lupeol. Subsequently dihydro-lupeol is converted to 20-hydroxy-betulinic acid by two consecutive reactions catalyzed by L. japonicus CYP71D353. (B) represents the bioproduction of falcarindiol from the primary metabolite linoleic acid by the enzymes of anti-pathogenic fatty acid gene cluster in S. lycopersicum (tomato). Linoleic acid is converted to crepenyic acid by acetylenase enzyme encoded by Solyc12g100240 gene. Crepenyic acid is converted into dehydrocrepenyic acid by a desaturase (Solyc12g100250). Subsequently, dehydrocrepenyic acid is converted to falcarindiol by a set of desaturase, hydroxylase, and decarboxylase. Dotted arrows represent a multi-step pathway.
